RNF41: pathway-derived functional interactions
Reactome functional interaction network. Organism: Homo sapiens.

- RNF41 acts on [activation, same complex, shared input] ERBB2, ERBB3, NRG1.
- RNF41 acts on [catalysis, same complex, shared input] RPS27A, UBA52, UBB, UBC.
- RNF41 is acted on by [activation, same complex, shared input] USP8.
- RNF41 is functionally linked, without direction, to [same complex, shared input] NRG2.